ADRA2C: innate immunity interactions
Curated in InnateDB. Organism: Homo sapiens.

ADRA2C interacts with EIF2B1 (physical association). pull down, PMID 9235896